D-glucarate degradation in Paracidovorax citrulli (strain AAC00-1) (Acidovorax citrulli)

Class: Carbohydrate acid metabolism

Sub-pathway: 2,5-dioxopentanoate from D-glucarate
Step 2 of 2: Probable 5-dehydro-4-deoxyglucarate dehydratase, gene Aave_2587, UniProt A1TQC1, EC 4.2.1.41
  5-dehydro-4-deoxy-D-glucarate + H(+) = 2,5-dioxopentanoate + CO2 + H2O [RHEA:24608]
  Evidence for the pathway: by sequence model
